NLRP7 (Homo sapiens): relations recorded in Comparative Toxicogenomics Database
This database curates links between chemicals and genes. Its gene-to-gene pairs are inferred by rule, often only because both genes are linked to the same chemical, so the cited papers may not show a direct effect.

NLRP7 has its expression controlled by NOG [PMID 27188386].
NLRP7 is affected by Aflatoxin B2 alpha [PMID 30157460]; Arsenic [PMID 25304211]; CGP 52608 [PMID 28238834]; Resveratrol [PMID 23557933]; Zinc deficiency [PMID 22171008]; aflatoxin B1 [PMID 30157460]; benzo[a]pyrene [PMID 22316170, 27901495]; benzo[e]pyrene [PMID 30157460]; cadmium atom [PMID 24376830]; dorsomorphin [PMID 27188386]; methapyrilene [PMID 30157460]; methyl methanesulfonate [PMID 23649840]; nickel atom [PMID 24768652]; p-chloromercuribenzoic acid [PMID 26272509, 27188386]; paracetamol [PMID 26690555]; sodium arsenite [PMID 34032870]; valproic acid [PMID 24383497, 25979313, 28001369].
NLRP7 is in a complex with RORA.